Relations of Homo sapiens CAD in PathBank, through Pathway Commons
Pathway Commons derived these pairs by rule from the database's reactions. Any PMIDs belong to those reactions, and may not test the pair.

CAD catalyses a step that follows the step catalysed by ALDH6A1 [PMID 19472, 10947204]; CA1 [PMID 7574487, 11101628, 11172051, 11676494, 14600151]; PAICS [PMID 2565865, 8619816]; SLC1A5 [PMID 4684686, 6469715, 8619816, 8702519, 10347152, 10698697 and 1 more].
CAD catalyses a step that precedes the step catalysed by EPRS1 [PMID 19472, 4684686, 8188258, 8619816]; FPGS [PMID 19472, 1409616, 4684686, 8619816, 8662720, 10777604]; FTCD; GOT1 [PMID 19472, 2225456, 2565865, 3346220, 6930651, 7113743 and 4 more]; PAICS [PMID 2565865, 8619816]; TAT.